Organism: Delftia acidovorans (strain DSM 14801 / SPH-1)

Sub-pathway: (S)-dihydroorotate from bicarbonate
Step 2 of 3: Aspartate carbamoyltransferase catalytic subunit, gene pyrB (Daci_1581), UniProt A9BY86, EC 2.1.3.2
  carbamoyl phosphate + L-aspartate = N-carbamoyl-L-aspartate + phosphate + H(+) [RHEA:20013]
  Function: Catalyzes the condensation of carbamoyl phosphate and aspartate to form carbamoyl aspartate and inorganic phosphate, the committed step in the de novo pyrimidine nucleotide biosynthesis pathway.
  Evidence for the pathway: by sequence model
Step 3 of 3: Dihydroorotase, gene pyrC (Daci_1385), UniProt A9BSM4, EC 3.5.2.3
  (S)-dihydroorotate + H2O = N-carbamoyl-L-aspartate + H(+) [RHEA:24296]
  Cofactors: Zn(2+)
  Function: Catalyzes the reversible cyclization of carbamoyl aspartate to dihydroorotate.
  Evidence for the pathway: by sequence model

Sub-pathway: orotate from (S)-dihydroorotate (quinone route)
Step 1 of 1: Dihydroorotate dehydrogenase (quinone), gene pyrD (Daci_3988), UniProt A9BWU2, EC 1.3.5.2
  (S)-dihydroorotate + a quinone = orotate + a quinol [RHEA:30187]
  Cofactors: FMN
  Location: Cell membrane; Peripheral membrane protein
  Evidence for the pathway: by sequence model

Sub-pathway: UMP from orotate
Step 2 of 2: Orotidine 5'-phosphate decarboxylase, gene pyrF (Daci_0824), UniProt A9BS60, EC 4.1.1.23
  orotidine 5'-phosphate + H(+) = UMP + CO2 [RHEA:11596]
  Evidence for the pathway: by sequence model

Pathway: UMP biosynthesis via de novo pathway (pyrimidine metabolism) in Delftia acidovorans (strain DSM 14801 / SPH-1).
